One subsystem of iECSE_1348, a genome-scale metabolic model of Escherichia coli SE11: 21 reactions and 6 genes.

reaction | equation | compartment | EC | gene rule | PMID
3 Phospho D glycerate transport via diffusion extracellular to periplasm | 3-Phospho-D-glycerate [extracellular space] <-> 3-Phospho-D-glycerate [periplasm] | several | - | ECSE_0261 or ECSE_1460 or ECSE_2483 | -
Tetrathionate transport via diffusion extracellular to periplasm | Tetrathionate [extracellular space] <-> Tetrathionate [periplasm] | several | - | ECSE_0261 or ECSE_1460 or ECSE_2483 | -
Salmochelin SX via diffusion extracellular to periplasm | Salmochelin-SX [extracellular space] <-> Salmochelin-SX [periplasm] | several | - | ECSE_0261 or ECSE_1460 or ECSE_2483 | -
Cisaconitat transport via diffusion extracellular to periplasm | Cis-Aconitate [extracellular space] <-> Cis-Aconitate [periplasm] | several | - | ECSE_0261 or ECSE_1460 or ECSE_2483 | -
Aminoimidazole riboside transport via diffusion extracellular to periplasm | Aminoimidazole-riboside [extracellular space] <-> Aminoimidazole-riboside [periplasm] | several | - | ECSE_0261 or ECSE_1460 or ECSE_2483 | -
Deoxyribose transport via diffusion extracellular to periplasm | Deoxyribose [extracellular space] <-> Deoxyribose [periplasm] | several | - | ECSE_0261 or ECSE_1460 or ECSE_2483 | -
Citrate transport via diffusion extracellular to periplasm | Isocitrate [extracellular space] <-> Isocitrate [periplasm] | several | - | ECSE_0261 or ECSE_1460 or ECSE_2483 | -
L cystine transport via diffusion extracellular to periplasm | L Cystine [extracellular space] <-> L Cystine [periplasm] | several | - | ECSE_0261 or ECSE_1460 or ECSE_2483 | -
AEP transport via diffusion extracellular to periplasm | 2-Aminoethylphosphonate [extracellular space] <-> 2-Aminoethylphosphonate [periplasm] | several | - | ECSE_0261 or ECSE_1460 or ECSE_2483 | -
D Tagatose transport via diffusion extracellular to periplasm | D-Tagatose [extracellular space] <-> D-Tagatose [periplasm] | several | - | ECSE_0261 or ECSE_1460 or ECSE_2483 | -
D Glycerate 2 phosphate transport via diffusion extracellular to periplasm | D-Glycerate 2-phosphate [extracellular space] <-> D-Glycerate 2-phosphate [periplasm] | several | - | ECSE_0261 or ECSE_1460 or ECSE_2483 | -
Formamide transport via diffusion extracellular to periplasm | Formamide [extracellular space] <-> Formamide [periplasm] | several | - | ECSE_0261 or ECSE_1460 or ECSE_2483 | -
Oxaloacetate transport via diffusion extracellular to periplasm | Oxaloacetate [extracellular space] <-> Oxaloacetate [periplasm] | several | 5.3.2.2 | ECSE_1460 or ECSE_0261 or ECSE_2483 | -
Cellobiose transport transport via diffusion extracellular to periplasm | Cellobiose [extracellular space] <-> Cellobiose [periplasm] | several | - | ECSE_0261 or ECSE_0988 or ECSE_1460 or ECSE_2483 | -
Cellobiose transport via permease | Cellobiose [periplasm] -> Cellobiose [cytosol] | several | - | ECSE_1624 | -
Raffinose transport transport via diffusion extracellular to periplasm | Raffinose [extracellular space] <-> Raffinose [periplasm] | several | - | ECSE_0261 or ECSE_0988 or ECSE_1460 or ECSE_2483 | -
3 hydroxyphenylacetic acid transport via diffusion extracellular to periplasm | 3 Hydroxyphenylacetic acid [extracellular space] <-> 3 Hydroxyphenylacetic acid [periplasm] | several | - | ECSE_0261 or ECSE_0988 or ECSE_1460 or ECSE_2483 | -
D Galactosamine transport transport via diffusion extracellular to periplasm | D Galactosamine [extracellular space] <-> D Galactosamine [periplasm] | several | - | ECSE_0261 or ECSE_0988 or ECSE_1460 or ECSE_2483 | -
Salicin transport transport via diffusion extracellular to periplasm | Salicin [extracellular space] <-> Salicin [periplasm] | several | - | ECSE_0261 or ECSE_0988 or ECSE_1460 or ECSE_2483 | -
Salicin transport via permease | Salicin [periplasm] -> Salicin [cytosol] | several | - | ECSE_1624 | -
Sucrose transport via permease | Sucrose [periplasm] -> Sucrose [cytosol] | several | - | ECSE_2658 | -

Genes: ECSE_0261, ECSE_1460, ECSE_2483, ECSE_0988, ECSE_2658, ECSE_1624

Subsystem: Transport Outer Membrane Porin